Reaction: 3-cis-Decenoyl-CoA <-> trans-Dec-2-enoyl-CoA (SABIO-RK)

Rattus norvegicus: Transposing C=C Bonds (EC 5.3.3), Acadm (P08503). Source: Intrinsic isomerase activity of medium-chain acyl-CoA dehydrogenase (PMID 15850406).
  3-cis-Decenoyl-CoA => trans-Dec-2-enoyl-CoA; recombinant; pH 7.5, 25 °C; concentration(3-cis-Decenoyl-CoA) 0 to 5e-05 M, kcat 0.01 ± 0.001 s^-1, kcat/Km(3-cis-Decenoyl-CoA) 160 M^-1 s^-1, Km(3-cis-Decenoyl-CoA) 6.2e-05 ± 8e-06 M, Vmax 0.0002333 ± 1.667e-05 mol s^-1 g^-1
  3-cis-Decenoyl-CoA => trans-Dec-2-enoyl-CoA; Vmax 0.002083 ± 0.0001 mol s^-1 g^-1, Km(3-cis-Decenoyl-CoA) 2.3e-05 ± 3e-06 M, kcat 0.09 ± 0.004 s^-1, kcat/Km(3-cis-Decenoyl-CoA) 3900 M^-1 s^-1, concentration(3-cis-Decenoyl-CoA) 0 to 5e-05 M